EC 2.7.1.40: pyruvate kinase (BRENDA) (part 15 of 17)
Reaction: ATP + pyruvate = ADP + phosphoenolpyruvate

Protein in Pigeon: studied in [Calomenopoulou 1989]
Substrates and products in Pigeon: ADP + phosphoenolpyruvate -> ATP + pyruvate [Calomenopoulou 1989]
Metals and ions in Pigeon: Mg2+ (activation) [Calomenopoulou 1989]
Activators (+) in Pigeon: D-fructose diphosphate (activation) [Calomenopoulou 1989]; phosphate (activation) [Calomenopoulou 1989]; phosphorylated hexoses (activation) [Calomenopoulou 1989]
Inhibitors (-) in Pigeon: 2,3-diphosphoglycerate [Calomenopoulou 1989]; ATP [Calomenopoulou 1989]; Highly phosphorylated inositol derivatives [Calomenopoulou 1989]
KM in Pigeon: 0.4-0.6 mM for ADP [Calomenopoulou 1989]; 0.4-0.57 mM for phosphoenolpyruvate [Calomenopoulou 1989]
Source tissue in Pigeon: erythrocyte [Calomenopoulou 1989]
Molecular weight in Pigeon: 152000 Da (gel filtration) [Calomenopoulou 1989]
pI in Pigeon: 5 (and 5.7 and 6, 3 isozymes) [Calomenopoulou 1989]; 5.7 (and 5 and 6, 3 isozymes) [Calomenopoulou 1989]; 6 (and 5 and 5.7 3 isozymes) [Calomenopoulou 1989]

Protein in Chamelea gallina: Adriatic mollusc [Cortesi 1985]; studied in [Carpene 1984]
Substrates and products in Chamelea gallina: ADP + phosphoenolpyruvate -> ATP + pyruvate [Cortesi 1985, Carpene 1984]
Metals and ions in Chamelea gallina: Mn2+ (pH-dependent) [Cortesi 1985, Carpene 1984]; Mg2+ (activation) [Carpene 1984]; Mg2+ (pH-dependent) [Carpene 1984]; Mn2+ (activation) [Carpene 1984]
Inhibitors (-) in Chamelea gallina: Cd2+ (at physiological pH, activating below) [Cortesi 1985]; Co2+ (at physiological pH, activating below) [Cortesi 1985]; Ca2+ [Carpene 1984]; Cd2+ [Carpene 1984]; Co2+ [Carpene 1984]
Source tissue in Chamelea gallina: foot [Cortesi 1985]; tissue distribution [Cortesi 1985]; muscle (posterior adductor) [Cortesi 1985, Carpene 1984]
Purification in Chamelea gallina: partial [Carpene 1984]

Protein in Thermoplasma acidophilum: archaebacterium [Potter 1992]
Substrates and products in Thermoplasma acidophilum: ADP + phosphoenolpyruvate => ATP + pyruvate [Potter 1992]
Cofactors in Thermoplasma acidophilum: AMP (activation) [Potter 1992]
KM in Thermoplasma acidophilum: kinetic parameters [Potter 1992]; 0.04-0.063 mM for phosphoenolpyruvate [Potter 1992]
Specific activity in Thermoplasma acidophilum: 201 µmol/min/mg (pH 7.5, 60°C) [Potter 1992]
Source tissue in Thermoplasma acidophilum: cell culture [Potter 1992]
Subunits in Thermoplasma acidophilum: tetramer (SDS-PAGE) [Potter 1992]
Molecular weight in Thermoplasma acidophilum: 250000 Da (PAGE) [Potter 1992]
pH optimum in Thermoplasma acidophilum: 7.5 [Potter 1992]
Temperature optimum in Thermoplasma acidophilum: 60 °C (assay at) [Potter 1992]
Thermal stability in Thermoplasma acidophilum: 40 °C (negligible activity below, reversible at room temperature, irreversible at freezing temperatures) [Potter 1992]; 70 °C (30 min stable) [Potter 1992]; 90 °C (10 min stable) [Potter 1992]
Stability in Thermoplasma acidophilum: freezing inactivates [Potter 1992]
Purification in Thermoplasma acidophilum: at 45-50°C [Potter 1992]

Protein in Glycine max: studied in [Turner 2005]; pk3 (Q5F2M7) [Dimou 2009]
Substrates and products in Glycine max: ADP + phosphoenolpyruvate -> ATP + pyruvate [Turner 2005, Dimou 2009]
Cofactors in Glycine max: ADP [Turner 2005, Dimou 2009]
Metals and ions in Glycine max: activity is independent of free Mg2+ concentration in the range 4-20 mM [Turner 2005]
Localisation in Glycine max: cytosol [Turner 2005]; cytoplasm (isoform PK3) [Dimou 2009]
Source tissue in Glycine max: embryo [Turner 2005]; seed [Turner 2005]; hypocotyl [Dimou 2009]; root [Dimou 2009]
Subunits in Glycine max: homotetramer (4 * 56000, gel filtration) [Turner 2005]
Molecular weight in Glycine max: 56000 Da (4 * 56000, gel filtration) [Turner 2005]; 230000 Da (gel filtration) [Turner 2005]
Names used in Glycine max: PKC [Turner 2005]; PK3 (isoform) [Dimou 2009]

Protein in Mycobacterium tuberculosis: studied in [Chavadi 2009]; pyk (P9WKE5) [Gollapali 2018]
Natural substrates and products in Mycobacterium tuberculosis: ADP + phosphoenolpyruvate -> ATP + pyruvate [Gollapali 2018]
Substrates and products in Mycobacterium tuberculosis: ADP + phosphoenolpyruvate -> ATP + pyruvate [Chavadi 2009]
Cofactors in Mycobacterium tuberculosis: ADP [Chavadi 2009]
Metals and ions in Mycobacterium tuberculosis: Mg2+ (required) [Gollapali 2018]
Specific activity in Mycobacterium tuberculosis: 5.31 µmol/min/mg (purified recombinant His-tagged enzyme, pH 7.6, 37°C) [Gollapali 2018]
Subunits in Mycobacterium tuberculosis: x * 54000, recombinant enzyme, SDS-PAGE [Gollapali 2018]; secondary structure analysis by circular dichroism spectroscopy revealing a content of 17% alpha-helix, 34% beta-sheet, and 49% turns in the enzyme [Gollapali 2018]
pH optimum in Mycobacterium tuberculosis: 7.6 (assay at) [Gollapali 2018]
Temperature optimum in Mycobacterium tuberculosis: 37 °C (assay at) [Gollapali 2018]
Cloning in Mycobacterium tuberculosis: gene pyk, recombinant expression of His-tagged enzyme in Escherichia coli strain BL21(DE3) [Gollapali 2018]
Purification in Mycobacterium tuberculosis: recombinant His-tagged enzyme from Escherichia coli strain BL21(DE3) by nickel affinity chromatography [Gollapali 2018]
Names used in Mycobacterium tuberculosis: PykA [Chavadi 2009]; PYK [Gollapali 2018]; Rv1617 [Gollapali 2018]

Protein in Oncorhynchus kisutch: salmon [Guderley 1980b]; coho salmon [Guderley 1980c]
Substrates and products in Oncorhynchus kisutch: ADP + phosphoenolpyruvate -> ATP + pyruvate [Guderley 1980b, Guderley 1980c]
Metals and ions in Oncorhynchus kisutch: Mg2+ (activation) [Guderley 1980b]; Mg2+ (kinetics) [Guderley 1980b]
Inhibitors (-) in Oncorhynchus kisutch: ATP [Guderley 1980b]; L-alanine (weak) [Guderley 1980b]; L-phenylalanine (weak) [Guderley 1980b]; Antibody (to bovine type L-kinase leading to partial inactivation of type K-kinase, not type M-kinase, to bovine, chicken and salmon type M-kinases leading partial inactivation of type K-kinase, to bovine type M-kinase leading to partial inactivation of type M-kinase) [Guderley 1980c]
KM in Oncorhynchus kisutch: kinetic properties [Guderley 1980b]
Source tissue in Oncorhynchus kisutch: heart (type M-isozyme) [Guderley 1980b]; muscle (skeletal) [Guderley 1980b]; muscle (cardiac) [Guderley 1980b]; muscle (type M-isozyme) [Guderley 1980b]
Purification in Oncorhynchus kisutch: 2 isozymes: type M and type K [Guderley 1980c]

Protein in Dicentrarchus labrax: sea bass, marine teleost [Isani 1994]
Substrates and products in Dicentrarchus labrax: ADP + phosphoenolpyruvate -> ATP + pyruvate [Isani 1994]
Metals and ions in Dicentrarchus labrax: Mg2+ (requirement) [Isani 1994]; Mg2+ (kinetics) [Isani 1994]; Mn2+ (requirement) [Isani 1994]
Activators (+) in Dicentrarchus labrax: D-fructose 1,6-diphosphate (not) [Isani 1994]
Inhibitors (-) in Dicentrarchus labrax: ATP (liver, not muscle enzyme) [Isani 1994]; Ca2+ [Isani 1994]; Cu2+ [Isani 1994]; L-alanine (not) [Isani 1994]; Zn2+ [Isani 1994]
Source tissue in Dicentrarchus labrax: liver [Isani 1994]; muscle (white) [Isani 1994]; muscle (red muscle) [Isani 1994]

Protein in Entodinium sp.: rumen ciliates [Wakita 1989]
Substrates and products in Entodinium sp.: ADP + phosphoenolpyruvate -> ATP + pyruvate [Wakita 1989]
Cofactors in Entodinium sp.: AMP (activation) [Wakita 1989]; AMP (enzyme form I) [Wakita 1989]
Metals and ions in Entodinium sp.: Mg2+ (requirement) [Wakita 1989]; Mn2+ (requirement) [Wakita 1989]
Activators (+) in Entodinium sp.: D-fructose diphosphate (activation) [Wakita 1989]; D-fructose diphosphate (enzyme form I) [Wakita 1989]
Inhibitors (-) in Entodinium sp.: ATP (enzyme form I; strong) [Wakita 1989]
KM in Entodinium sp.: kinetic properties [Wakita 1989]; 0.15-0.16 mM for phosphoenolpyruvate (enzyme form I) [Wakita 1989]; 0.2-0.35 mM for ADP (enzyme form I) [Wakita 1989]
Source tissue in Entodinium sp.: cell culture [Wakita 1989]
Purification in Entodinium sp.: partial, 3 enzyme types: I, II and III [Wakita 1989]

Protein in Platichthys flesus: flounder [Sand 1986]; studied in [Sand 1984]
Substrates and products in Platichthys flesus: ADP + phosphoenolpyruvate -> ATP + pyruvate (other nucleoside diphosphates can replace ADP with a different rank order of effectiveness for enzyme form I and II) [Sand 1986]; ADP + phosphoenolpyruvate -> ATP + pyruvate [Sand 1984]
Inhibitors (-) in Platichthys flesus: ADP (above 1-2 mM) [Sand 1986]; L-phenylalanine (isozymes PK I and II differ in sensitivity to the inhibitor) [Sand 1984]
KM in Platichthys flesus: kinetic properties [Sand 1986]; kinetic study [Sand 1986]
Source tissue in Platichthys flesus: liver [Sand 1986, Sand 1984]
Molecular weight in Platichthys flesus: 210000 Da (PK II, sucrose density gradient centrifugation) [Sand 1984]; 300000 Da (PK I, gel filtration) [Sand 1984]; 2000000 Da (PK I) [Sand 1984]
pH optimum in Platichthys flesus: 6-6.6 [Sand 1984]
Purification in Platichthys flesus: 2 forms, PK I and II [Sand 1986, Sand 1984]

Protein in Pelophylax ridibundus: studied in [Kaloyianni-Dimitriades 1984]
Natural substrates and products in Pelophylax ridibundus: ADP + phosphoenolpyruvate -> ATP + pyruvate (rate-controlling enzyme of glycolytic flux) [Kaloyianni-Dimitriades 1984]
Substrates and products in Pelophylax ridibundus: ADP + phosphoenolpyruvate -> ATP + pyruvate [Kaloyianni-Dimitriades 1984]; IDP + phosphoenolpyruvate -> ITP + pyruvate [Kaloyianni-Dimitriades 1984]
Metals and ions in Pelophylax ridibundus: Ca2+ (activation) [Kaloyianni-Dimitriades 1984]; K+ (activation) [Kaloyianni-Dimitriades 1984]; Mg2+ (activation) [Kaloyianni-Dimitriades 1984]
Activators (+) in Pelophylax ridibundus: D-fructose 1,6-diphosphate (activation) [Kaloyianni-Dimitriades 1984]
Inhibitors (-) in Pelophylax ridibundus: ATP [Kaloyianni-Dimitriades 1984]; Na+ [Kaloyianni-Dimitriades 1984]
KM in Pelophylax ridibundus: 0.049-0.1 mM for IDP (cosubstrate phosphoenolpyruvate) [Kaloyianni-Dimitriades 1984]; 0.98-1 mM for ADP [Kaloyianni-Dimitriades 1984]
Source tissue in Pelophylax ridibundus: erythrocyte [Kaloyianni-Dimitriades 1984]
Subunits in Pelophylax ridibundus: x * 60000-65000 [Kaloyianni-Dimitriades 1984]

Protein in Bacillus subtilis: studied in [Kayne 1973, Pan 2006, Pan 2010]
Substrates and products in Bacillus subtilis: ADP + phosphoenolpyruvate -> ATP + pyruvate [Kayne 1973, Pan 2006, Pan 2010]; specificity overview [Kayne 1973]
Cofactors in Bacillus subtilis: ADP [Pan 2006, Pan 2010]
Activators (+) in Bacillus subtilis: isopropyl-beta-D-thiogalactopyranoside (50% increased activity at 1 mM) [Pan 2006]
KM in Bacillus subtilis: kinetics overview [Kayne 1973]
Source tissue in Bacillus subtilis: cell culture [Kayne 1973]; culture condition:glucose-grown cell [Pan 2010]
Variants in Bacillus subtilis: the isopropyl-beta-D-thiogalactopyranoside-inducible pyk mutant produces 3fold higher levels of recombinant protein when grown on glucose as carbon source [Pan 2010]
Subunits in Bacillus subtilis: structure overview [Kayne 1973]
Molecular weight in Bacillus subtilis: overview [Kayne 1973]
Cloning in Bacillus subtilis: expressed in Escherichia coli [Pan 2010]
Purification in Bacillus subtilis: partially purified enzyme preparations from various organisms: overview [Kayne 1973]
Names used in Bacillus subtilis: PYK [Pan 2006, Pan 2010]

Protein in Vigna radiata: mung bean [Ambasht 1996]
Substrates and products in Vigna radiata: ADP + phosphoenolpyruvate -> ATP + pyruvate [Ambasht 1996]
Metals and ions in Vigna radiata: K+ (only together with activating divalent cation) [Ambasht 1996]; Mg2+ (requirement) [Ambasht 1996]; Mg2+ (either Mn2+ or Mg2+ are required) [Ambasht 1996]; Mn2+ (either Mn2+ or Mg2+ are required) [Ambasht 1996]
Inhibitors (-) in Vigna radiata: ATP [Ambasht 1996]
KM in Vigna radiata: 0.05 mM for phosphoenolpyruvate (30°C, pH 8.5) [Ambasht 1996]; 0.09 mM for phosphoenolpyruvate (30°C, pH 7.5) [Ambasht 1996]; 0.12 mM for phosphoenolpyruvate (30°C, pH 6.5) [Ambasht 1996]; 0.16 mM for ADP (30°C, pH 8.5) [Ambasht 1996]; 0.17 mM for ADP (30°C, pH 7.5) [Ambasht 1996]; 0.24 mM for ADP (30°C, pH 6.5) [Ambasht 1996]
Purification in Vigna radiata: partial [Ambasht 1996]

Protein in Takifugu rubripes: studied in [Ohta 2003]
Substrates and products in Takifugu rubripes: ADP + phosphoenolpyruvate -> ATP + pyruvate [Ohta 2003]
Activators (+) in Takifugu rubripes: D-fructose 1,6-bisphosphate (strong activation) [Ohta 2003]
Inhibitors (-) in Takifugu rubripes: Ala (slight) [Ohta 2003]; ATP [Ohta 2003]; Phe (slight) [Ohta 2003]
KM in Takifugu rubripes: 0.059 mM for phosphoenolpyruvate (activated by fructose D-1,6-bisphosphate) [Ohta 2003]; 0.3 mM for ADP (pH 7.4) [Ohta 2003]; 1.3 mM for phosphoenolpyruvate (pH 7.4) [Ohta 2003]
Source tissue in Takifugu rubripes: skeletal muscle [Ohta 2003]
Subunits in Takifugu rubripes: tetramer (4 * 57000, SDS-PAGE) [Ohta 2003]
Molecular weight in Takifugu rubripes: 57000 Da (4 * 57000, SDS-PAGE) [Ohta 2003]; 230000 Da (gel filtration) [Ohta 2003]
Cloning in Takifugu rubripes: expression in a baculovirus-insect cell system [Ohta 2003]

Protein in Aeropyrum pernix: studied in [Johnsen 2003]
Metals and ions in Aeropyrum pernix: Ca2+ (divalent cation required, at 1 mM Ca2+ activation results in 14% of the activity with Mg2+) [Johnsen 2003]; Co2+ (divalent cation required, at 1 mM Co2+ activation results in 170% of the activity with Mg2+) [Johnsen 2003]; Mg2+ (divalent cation required) [Johnsen 2003]; Mn2+ (divalent cation required, at 1 mM Mn2+ activation results in 160% of the activity with Mg2+) [Johnsen 2003]; Zn2+ (divalent cation required, at 1 mM Zn2+ activation results in 11% of the activity with Mg2+) [Johnsen 2003]
Subunits in Aeropyrum pernix: tetramer (4 * 51000, SDS-PAGE) [Johnsen 2003]
Molecular weight in Aeropyrum pernix: 51000 Da (4 * 51000, SDS-PAGE) [Johnsen 2003]; 207000 Da (gel filtration) [Johnsen 2003]
pH optimum in Aeropyrum pernix: 6.1 [Johnsen 2003]
pH range in Aeropyrum pernix: 5.5-7.5 (about 50% of maximal activity at pH 5.5 and pH 7.5) [Johnsen 2003]
Temperature optimum in Aeropyrum pernix: 95 °C (above) [Johnsen 2003]
Thermal stability in Aeropyrum pernix: 100 °C (120 min, stable) [Johnsen 2003]; 110 °C (half-life: 30 min. (NH4)2SO4, NaCl or KCl, each at 1 mM, do not stabilize the enzyme agianst heat inactivation) [Johnsen 2003]

Protein in Leishmania donovani: CGC20_0930;CGC21_5630;LDHU3_35.0070 (A7LIU4) [Sandoval 2008]
Activators (+) in Leishmania donovani: D-fructose 2,6-bisphosphate (allosteric stimulation) [Sandoval 2008]; no stimulation: fructose 1,6-bisphosphate [Sandoval 2008]
KM in Leishmania donovani: in the presence of the effector fructose 2,6-bisphosphate the enzyme displays a hyperbolic saturation curve, whereas in the absence of fructose 2,6-bisphosphate the curve is sigmoid. The phosphoenolpyruvate concentration for S0.5 in presence of fructose 2,6-bisphosphate is 0.08 mM, and 1.16 mM in absence, with a concomitant increase in Vmax from 492.1 U/mg in absence to 506.99 U/mg in presence of fructose 2,6-bisphosphate. For ADP, a Km of 0.32 mM has been calculated [Sandoval 2008]
Specific activity in Leishmania donovani: 68.2 µmol/min/mg (mutant H480Q, pH 7.2, 25°C) [Sandoval 2008]; 98 µmol/min/mg (mutant K453L/H480Q, pH 7.2, 25°C) [Sandoval 2008]; 156.9 µmol/min/mg (mutant K453L, pH 7.2, 25°C) [Sandoval 2008]; 178.1 µmol/min/mg (wild-type, pH 7.2, 25°C) [Sandoval 2008]
Variants in Leishmania donovani: H480Q (site-directed mutagenesis of putative binding site of fructose 2,6-bisphosphate. Mutant displays hyperbolic kinetics that is not changed by addition of the allosteric effector fructose 2,6-bisphosphate) [Sandoval 2008]; K453L (site-directed mutagenesis of putative binding site of fructose 2,6-bisphosphate. Mutant retains a sigmoidal kinetics and is little affected by addition of fructose 2,6-bisphosphate) [Sandoval 2008]; K453L/H480Q (site-directed mutagenesis of putative binding sites of fructose 2,6-bisphosphate. Mutant displays hyperbolic kinetics) [Sandoval 2008]
Subunits in Leishmania donovani: x * 54400, calculated [Sandoval 2008]
Molecular weight in Leishmania donovani: 54400 Da (x * 54400, calculated) [Sandoval 2008]
pI in Leishmania donovani: 6.5 (calulated) [Sandoval 2008]

Protein in Cryptosporidium parvum: Q5CSM7 [Cook 2012]
Natural substrates and products in Cryptosporidium parvum: ATP + pyruvate -> ADP + phosphoenolpyruvate [Cook 2012]
Cofactors in Cryptosporidium parvum: ATP [Cook 2012]
Metals and ions in Cryptosporidium parvum: Mg2+ (required) [Cook 2012]; sulfate (each monomer in the asymmetric unit of CpPyK binds two sulfate ions at equivalent positions, one in the C-domain and the other at the interface of the A and C domains, binding structure, overview. The sulfate ion in the C-domain occupies a position corresponding to the 6-phosphate of the effector molecule in different PyKs) [Cook 2012]
Function in Cryptosporidium parvum: the partially closed active site structure contains an alpha6' helix that unwinds and assumes an extended conformation, a glycerol molecule is located near the gamma-phosphate site of ATP. A sulfate ion is found at a site that is occupied by a phosphate of the effector molecule [Cook 2012]; physiological function (pyruvate kinase of Cryptosporidium parvum is exceptional among known enzymes of protozoan origin in that it exhibits no allosteric property in the presence of commonly known effector molecules, mainly phosphosugars, due to blockage of the effector binding site by a sulfate ion, overview) [Cook 2012]
Subunits in Cryptosporidium parvum: tetramer (three-dimensional structure determination and analysis, structure comparisons, overview. Each CpPyK monomer consists of four domains: N (residues 23-32), A (residues 42-112 and 212-389), B (residues 113-211) and C (residues 390-526). The A-domain constitutes the central part of the molecule and forms a parallel (alphaa/beta)8 barrel. The B-domain contains nine beta strands that form an antiparallel beta-barrel. The active site is located at the interface of the A and B domains, and residues from both domains participate in substrate binding. The C-domain is composed of five beta strands surrounded by five alpha-helices. The allosteric site for binding the effector molecule is located in the C-domain. The A domains of the two monomers A and B form the major interface) [Cook 2012]
pH optimum in Cryptosporidium parvum: 5.5-7.5 (activity range) [Cook 2012]
Temperature optimum in Cryptosporidium parvum: 22 °C (assay at) [Cook 2012]
Crystal structure in Cryptosporidium parvum: purified recombinant untagged enzyme in apoform or complexed with the non-hydrolyzable ATP analogue adenyl-5'-yl imidodiphosphate, hanging drop vapor diffusion technique, 4°C, mixing of 7 mg/ml protein in 0.65 M ammonium sulfate and 0.1 M sodium acetate, pH 4.0, and with 3 mM adenyl-5'-yl imidodiphosphate, 5 mM magnesium chloride, and 5 mM pyruvic acid for the enzyme complex, X-ray diffraction structure determination and analysis at 2.5 A resolution, molecular replacement [Cook 2012]
Cloning in Cryptosporidium parvum: expression in Escherichia coli strain BL21(DE3) [Cook 2012]
Purification in Cryptosporidium parvum: recombinnat enzyme from Eschericchia coli strain BL21(DE3) by ammonium sulfate fractionation, anion exchange chromatography, and gel filtration [Cook 2012]
Names used in Cryptosporidium parvum: PYK [Cook 2012]

Protein in Anadara inaequivalvis: mollusc [Cortesi 1985]
Substrates and products in Anadara inaequivalvis: ADP + phosphoenolpyruvate -> ATP + pyruvate [Cortesi 1985]
Metals and ions in Anadara inaequivalvis: Cd2+ (multiphasical activation, at pH below physiological value, inhibits at physiological pH) [Cortesi 1985]; Co2+ (multiphasical activation, at pH below physiological value, inhibits at physiological pH) [Cortesi 1985]; Mn2+ (pH-dependent) [Cortesi 1985]; Zn2+ (activation or inhibition, concentration-dependent behaviour) [Cortesi 1985]
Inhibitors (-) in Anadara inaequivalvis: Cd2+ (at physiological pH, activating below) [Cortesi 1985]; Co2+ (at physiological pH, activating below) [Cortesi 1985]; Zn2+ (inhibition or activation, concentration-dependent behaviour) [Cortesi 1985]
Source tissue in Anadara inaequivalvis: foot [Cortesi 1985]; tissue distribution [Cortesi 1985]; muscle (posterior adductor) [Cortesi 1985]
Purification in Anadara inaequivalvis: posterior adductor muscle [Cortesi 1985]

Protein in Mucor racemosus: dimorphic phycomycete [Hohn 1987]
Substrates and products in Mucor racemosus: ADP + phosphoenolpyruvate -> ATP + pyruvate [Hohn 1987]
Specific activity in Mucor racemosus: 1685 µmol/min/mg (isozyme PK5, pH 6.5, 30°C) [Hohn 1987]
Source tissue in Mucor racemosus: cell culture (hyphal and yeast) [Hohn 1987]
Subunits in Mucor racemosus: tetramer (4 * 54400, isozyme PK1, SDS-PAGE) [Hohn 1987]; tetramer (4 * 58000, SDS-PAGE, isozyme PK5) [Hohn 1987]
Molecular weight in Mucor racemosus: 54400 Da (4 * 54400, isozyme PK1, SDS-PAGE) [Hohn 1987]; 58000 Da (4 * 58000, SDS-PAGE, isozyme PK5) [Hohn 1987]; 216000 Da (isozyme PK1, PAGE) [Hohn 1987]; 227000 Da (average MW of all 5 isoforms, PAGE) [Hohn 1987]; 239000 Da (isozyme PK5, PAGE) [Hohn 1987]
Temperature optimum in Mucor racemosus: 30 °C (assay at) [Hohn 1987]
Purification in Mucor racemosus: two of 5 electrophoretic isoforms: PK1 and PK5 [Hohn 1987]

Protein in Thermoanaerobacterium saccharolyticum: studied in [Deng 2013]
Natural substrates and products in Thermoanaerobacterium saccharolyticum: ATP + pyruvate <=> ADP + phosphoenolpyruvate [Deng 2013]
Cofactors in Thermoanaerobacterium saccharolyticum: ADP [Deng 2013]; ATP [Deng 2013]
Metals and ions in Thermoanaerobacterium saccharolyticum: Mg2+ (required) [Deng 2013]
Specific activity in Thermoanaerobacterium saccharolyticum: 0.001 µmol/min/mg (below, wild-type strain DSM133, pH 7.5, 55°C) [Deng 2013]; 0.14 µmol/min/mg (mutant strain YD01, pH 7.5, 55°C) [Deng 2013]; 0.52 µmol/min/mg (mutant strain DS8, pH 7.5, 55°C) [Deng 2013]; 0.84 µmol/min/mg (mutant strain YD02, pH 7.5, 55°C) [Deng 2013]
Variants in Thermoanaerobacterium saccharolyticum: recombinant overexpression of the enzyme in Clostridium thermocellum improves carbon flux to ethanol in the transformed cells. Clostridium thermocellum strain YD01 with exogenous pyruvate kinase, in which phosphoenolpyruvate carboxykinase expression is diminished by modifying the start codon from ATG to GTG, exhibits 3.25fold higher ethanol yield than the wild-type Clostridium thermocellum strain. A second strain, YD02 with exogenous pyruvate kinase, in which the gene for malic enzyme and part of malate dehydrogenase are deleted, has over 3fold higher ethanol yield than the wild-type strain [Deng 2013]
pH optimum in Thermoanaerobacterium saccharolyticum: 7.5 (assay at) [Deng 2013]
Temperature optimum in Thermoanaerobacterium saccharolyticum: 55 °C (assay at) [Deng 2013]
Cloning in Thermoanaerobacterium saccharolyticum: enzyme overexpression in Clostridium thermocellum strain dsm1313 resulting in strains DS8, YD01, and YD02 [Deng 2013]

Protein in Lepus europaeus: studied in [Strumilo 2015]
Natural substrates and products in Lepus europaeus: ATP + pyruvate -> ADP + phosphoenolpyruvate [Strumilo 2015]
Inhibitors (-) in Lepus europaeus: ATP [Strumilo 2015]
IC50 in Lepus europaeus: 1.3 mM for ATP (enzyme from heart, at pH 7.4 and 30°C) [Strumilo 2015]; 1.8 mM for ATP (enzyme from skeletal muscle, at pH 7.4 and 30°C) [Strumilo 2015]
Source tissue in Lepus europaeus: heart [Strumilo 2015]; skeletal muscle [Strumilo 2015]
pH optimum in Lepus europaeus: 7 [Strumilo 2015]
Temperature optimum in Lepus europaeus: 50 °C [Strumilo 2015]
Thermal stability in Lepus europaeus: 58-63 °C (58% loss of activity after 10 min at 58-63°C) [Strumilo 2015]
Purification in Lepus europaeus: ammonium sulfate precipitation and gel filtration [Strumilo 2015]
Names used in Lepus europaeus: M1-PK (isoform) [Strumilo 2015]; phosphoenolpyruvate: ADP phosphotransferase [Strumilo 2015]

Protein in Nautilus pompilius: studied in [Fields 1982]
Substrates and products in Nautilus pompilius: ADP + phosphoenolpyruvate -> ATP + pyruvate [Fields 1982]
Metals and ions in Nautilus pompilius: K+ (activation) [Fields 1982]; Mg2+ [Fields 1982]
Inhibitors (-) in Nautilus pompilius: ATP (fructose 1,6-diphosphate does not reverse) [Fields 1982]; citrate [Fields 1982]; L-alanine (fructose 1,6-diphosphate restores; kinetics) [Fields 1982]
KM in Nautilus pompilius: 0.04-0.063 mM for phosphoenolpyruvate [Fields 1982]; 0.2-0.35 mM for ADP [Fields 1982]
Source tissue in Nautilus pompilius: muscle (retractor muscle) [Fields 1982]; spadix [Fields 1982]
Purification in Nautilus pompilius: partial [Fields 1982]

Protein in Metacarcinus magister: crustacean [Guderley 1980a]
Substrates and products in Metacarcinus magister: ADP + phosphoenolpyruvate -> ATP + pyruvate [Guderley 1980a]; IDP + phosphoenolpyruvate -> ITP + pyruvate [Guderley 1980a]
Activators (+) in Metacarcinus magister: D-fructose 1,6-diphosphate (activation) [Guderley 1980a]
Inhibitors (-) in Metacarcinus magister: 2-oxoglutarate [Guderley 1980a]; ATP (MgATP2-) [Guderley 1980a]; citrate [Guderley 1980a]; malate [Guderley 1980a]; MgATP2- (feed-back inhibition; fructose 1,6-diphosphate restores) [Guderley 1980a]; tryptophan [Guderley 1980a]
KM in Metacarcinus magister: 0.04-0.063 mM for phosphoenolpyruvate (in the presence of fructose 1,6-diphosphate) [Guderley 1980a]; 0.049-0.1 mM for IDP (cosubstrate phosphoenolpyruvate) [Guderley 1980a]

Protein in Chlamydia trachomatis: studied in [Iliffe-Lee 2002]
Natural substrates and products in Chlamydia trachomatis: ADP + phosphoenolpyruvate -> ATP + pyruvate (final regulatory point in catabolic Embden-Meyerhoff-Parnas pathway) [Iliffe-Lee 2002]
Substrates and products in Chlamydia trachomatis: ADP + phosphoenolpyruvate -> ATP + pyruvate (best nucleoside diphosphate substrate) [Iliffe-Lee 2002]
Metals and ions in Chlamydia trachomatis: K+ (requirement) [Iliffe-Lee 2002]; Mg2+ (requirement) [Iliffe-Lee 2002]
Activators (+) in Chlamydia trachomatis: D-fructose 2,6-diphosphate (allosteric effector) [Iliffe-Lee 2002]
Inhibitors (-) in Chlamydia trachomatis: AMP [Iliffe-Lee 2002]; ATP [Iliffe-Lee 2002]; GTP [Iliffe-Lee 2002]
Subunits in Chlamydia trachomatis: x * 53500, SDS-PAGE [Iliffe-Lee 2002]
Molecular weight in Chlamydia trachomatis: 53500 Da (x * 53500, SDS-PAGE) [Iliffe-Lee 2002]
pH optimum in Chlamydia trachomatis: 7.3 [Iliffe-Lee 2002]

References:
[Isani 1994] Isani, G.; Cattani, O.; Carpene, E.; Cortesi, P. Kinetic properties of liver and muscle pyruvate kinase of a marine teleost, sea bass (Dicentrarchus labrax L.). (1994), Comp. Biochem. Physiol. B Biochem. Mol. Biol., 107, 617-624.
[Wakita 1989] Wakita, M.; Hoshino, S. Enzymatic properties of pyruvate kinase from the rumen ciliates genus Entodinium (1989), Int. J. Biochem., 21, 777-781.
[Calomenopoulou 1989] Calomenopoulou, M.; Kaloyianni, M.; Beis, I.D. Purification and regulatory properties of pigeon erythrocyte pyruvate kinase (1989), Comp. Biochem. Physiol. B, 93, 697-706.
[Sand 1986] Sand, O. Kinetic properties of liver pyruvate kinase from the flounder (Platichthys flesus L.) (1986), Comp. Biochem. Physiol. B, 84, 91-96.
[Cortesi 1985] Cortesi, P.; Fabbri, D.; Isani, G.; Cattani, O.; Carpene, E. Characterization of pyruvate kinase isolated from the adductor muscle of the mollusk Scapharca inaequivalvis (1985), Comp. Biochem. Physiol. B, 81, 123-129.
[Sand 1984] Sand, O. Purification and properties of pyruvate kinase from liver of the flounder (Platichthys flesus L.) (1984), Comp. Biochem. Physiol. B, 79, 473-479.
[Kaloyianni-Dimitriades 1984] Kaloyianni-Dimitriades, M.G.; Beis, I.D. Purification, catalytic and regulatory properties of Rana ridibunda erythrocyte pyruvate kinase (1984), Comp. Biochem. Physiol. B, 79, 245-250.
[Carpene 1984] Carpene, E.; Cortesi, P.; Isani, G.; Cattani, O. Characteristics of pyruvate kinase isolated from the adductor muscle of the Adriatic mollusk Venus gallina (1984), Comp. Biochem. Physiol. B, 77, 693-698.
[Fields 1982] Fields, J.H.A. Some catalytic and regulatory properties of pyruvate kinase from the spadix and retractor muscles of Nautilus pompilius (1982), Pac. Sci., 36, 315-324.
[Guderley 1980a] Guderley, H.; Hochachka, P.W. Catalytic and regulatory properties of muscle pyruvate kinase from Cancer magister (1980), J. Exp. Zool., 212, 461-469.
[Guderley 1980b] Guderley, H.; Cardenas, J.M. A study of the catalytic properties of pyruvate kinase isozymes from salmon and an examination of their functional relationships (1980), J. Exp. Zool., 212, 269-277.
[Guderley 1980c] Guderley, H.; Cardenas, J.M. Pyruvate kinases of salmon: purification and comparison with the isozymes from birds and mammals (1980), J. Exp. Zool., 211, 185-198.
[Kayne 1973] Kayne, F.J. Pyruvate kinase (1973), The Enzymes,3rd Ed. (Boyer,P. D. ,ed. ), 8, 353-382.
[Hohn 1987] Hohn, T.M.; Paznokas, J.L. Purification and properties of two isozymes of pyruvate kinase from Mucor racemosus (1987), J. Bacteriol., 169, 3525-3530.
[Potter 1992] Potter, S.; Fothergill-Gilmore, L.A. Purification and properties of pyruvate kinase from Thermoplasma acidophilum (1992), FEMS Microbiol. Lett., 94, 235-240.
[Ambasht 1996] Ambasht, P.K.; Malhotra, O.P.; Kayastha, A.M. Purification, characterisation and steady state kinetic properties of cytosolic pyruvate kinase free of phosphoenol pyruvate phosphatase activity from germinating mung beans (Vigna radiata L.) (1996), Indian J. Biochem. Biophys., 33, 184-194.
[Iliffe-Lee 2002] Iliffe-Lee, E.R.; McClarty, G. Pyruvate kinase from Chlamydia trachomatis is activated by fructose-2,6-bisphosphate (2002), Mol. Microbiol., 44, 819-828.
[Ohta 2003] Ohta, S.; Nishikawa, A.; Imamura, K. Molecular cloning and expression of pyruvate kinase from globefish (Fugu rubripes)skeletal muscle (2003), Comp. Biochem. Physiol. B, 135, 397-405.
[Johnsen 2003] Johnsen, U.; Hansen, T.; Schoenheit, P. Comparative analysis of pyruvate kinases from the hyperthermophilic archaea Archaeoglobus fulgidus, Aeropyrum pernix, and Pyrobaculum aerophilum and the hyperthermophilic bacterium Thermotoga maritima. Unusual regulatory properties in hyperthermophilic archaea (2003), J. Biol. Chem., 278, 25417-25427.
[Pan 2006] Pan, Z.; Zhu, T.; Domagalski, N.; Khan, S.; Koepsel, R.R.; Domach, M.M.; Ataai, M.M. Regulating expression of pyruvate kinase in Bacillus subtilis for control of growth rate and formation of acidic byproducts (2006), Biotechnol. Prog., 22, 1451-1455.
[Turner 2005] Turner, W.L.; Knowles, V.L.; Plaxton, W.C. Cytosolic pyruvate kinase: subunit composition, activity, and amount in developing castor and soybean seeds, and biochemical characterization of the purified castor seed enzyme (2005), Planta, 222, 1051-1062.
[Sandoval 2008] Sandoval, W.; Isea, R.; Rodriguez, E.; Ramirez, J.L. A biochemical and genetic study of Leishmania donovani pyruvate kinase (2008), Gene, 424, 25-32.
[Dimou 2009] Dimou, M.; Paunescu, A.; Aivalakis, G.; Flemetakis, E.; Katinakis, P. Co-localization of carbonic anhydrase and phosphoenolpyruvate carboxylase and localization of pyruvate kinase in roots and hypocotyls of etiolated Glycine max seedlings (2009), Int. J. Mol. Sci., 10, 2896-2910.
[Pan 2010] Pan, Z.; Cunningham, D.S.; Zhu, T.; Ye, K.; Koepsel, R.R.; Domach, M.M.; Ataai, M.M. Enhanced recombinant protein production in pyruvate kinase mutant of Bacillus subtilis (2010), Appl. Microbiol. Biotechnol., 85, 1769-1778.
[Chavadi 2009] Chavadi, S.; Wooff, E.; Coldham, N.G.; Sritharan, M.; Hewinson, R.G.; Gordon, S.V.; Wheeler, P.R. Global effects of inactivation of the pyruvate kinase gene in the Mycobacterium tuberculosis complex (2009), J. Bacteriol., 191, 7545-7553.
[Deng 2013] Deng, Y.; Olson, D.G.; Zhou, J.; Herring, C.D.; Joe Shaw, A.; Lynd, L.R. Redirecting carbon flux through exogenous pyruvate kinase to achieve high ethanol yields in Clostridium thermocellum (2013), Metab. Eng., 15, 151-158.
[Cook 2012] Cook, W.J.; Senkovich, O.; Aleem, K.; Chattopadhyay, D. Crystal structure of Cryptosporidium parvum pyruvate kinase (2012), PLoS ONE, 7, e46875.
[Strumilo 2015] Strumilo, S.; Tylicki, A. Dissimilar properties of pyruvate kinase from rabbit and hare muscle (2015), J. Evol. Biochem. Physiol., 51, 117-121.
[Gollapali 2018] Gollapali, P.; Chavdi, M.; Sudharshan, S.; Hanumanthappa, M. Expression, purification, and characterization of pyruvate kinase from Mycobacterium tuberculosis a key allosteric regulatory enzyme (2018), Int. J. Mycobacteriol., 7, 368-374 .